Swainsonine
Rattus norvegicus, Comparative Toxicogenomics Database, MeSH D017026

Swainsonine results in increased expression of protein:
- Aifm1, Becn1, Faslg (PMID 33186601)
- Atg5, Sqstm1 (PMID 37442287)
- Map1lc3b (PMID 38579922)

Swainsonine results in decreased expression of protein:
- Atp6v1a, Ctsb, Lamp2 (PMID 38579922)
- Ctsd, Tfeb (PMID 33186601)
- Gfpt1 (PMID 37442287)

Swainsonine results in increased expression of mRNA:
- Atp6v1a, Ctsb, Ctsd, Lamp2, Tfeb (PMID 38579922)

Swainsonine results in increased cleavage of protein:
- Casp3, Casp8, Casp9 (PMID 33186601)

Interactions in context:
- Trehalose inhibits the reaction [Swainsonine results in decreased expression of ATP6V1A protein] (PMID 38579922)
- [Swainsonine co-treated with bafilomycin A1] results in increased expression of BECN1 protein (PMID 33186601)
- [Swainsonine co-treated with aloxistatin] results in increased cleavage of CASP3 protein (PMID 33186601)
- [Swainsonine co-treated with bafilomycin A1] results in increased cleavage of CASP3 protein (PMID 33186601)
- [Swainsonine co-treated with Sirolimus] results in increased cleavage of CASP9 protein (PMID 33186601)
- Trehalose inhibits the reaction [Swainsonine results in decreased expression of CTSB protein] (PMID 38579922)
- [Swainsonine affects the glycosylation of CTSD protein] which results in decreased expression of CTSD protein modified form (PMID 37442287)
- Trehalose inhibits the reaction [Swainsonine results in decreased expression of CTSD protein] (PMID 38579922)
- Trehalose inhibits the reaction [Swainsonine results in decreased expression of LAMP2 protein] (PMID 38579922)
- Swainsonine results in increased localization of and results in increased lipidation of MAP1LC3B protein (PMID 37442287)
- Trehalose inhibits the reaction [Swainsonine results in increased expression of SQSTM1 protein] (PMID 38579922)
- Trehalose inhibits the reaction [Swainsonine results in decreased expression of TFEB protein] (PMID 38579922)

Effects on cell and tissue processes:
- [Swainsonine co-treated with aloxistatin] results in increased apoptotic process, in Kidney Tubules, Epithelial Cells (PMID 33186601)
- [Swainsonine co-treated with bafilomycin A1] results in increased apoptotic process, in Kidney Tubules, Epithelial Cells (PMID 33186601)
- [Swainsonine co-treated with Sirolimus] results in increased apoptotic process, in Kidney Tubules, Epithelial Cells (PMID 33186601)
- Swainsonine results in increased apoptotic process, in Kidney Tubules, Epithelial Cells (PMID 33186601)
- Swainsonine results in increased autophagosome, in Kidney Tubules, Epithelial Cells, Cytosol (PMID 33186601)
- Swainsonine results in increased lysosomal lumen pH elevation, in Kidney Tubules, Epithelial Cells, Cells, Cultured (PMID 38579922)
- Trehalose inhibits the reaction [Swainsonine results in increased lysosomal lumen pH elevation], in Kidney Tubules, Epithelial Cells, Cells, Cultured (PMID 38579922)
- Swainsonine affects lysosome organization, in Kidney Tubules, Epithelial Cells, Cells, Cultured (PMID 38579922)
- Swainsonine results in increased positive regulation of autophagy, in Kidney Tubules, Epithelial Cells, Cell Line (PMID 37442287)
- thiamet G inhibits the reaction [Swainsonine results in increased positive regulation of autophagy], in Kidney Tubules, Epithelial Cells, Cell Line (PMID 37442287)
- Swainsonine results in increased positive regulation of protein O-linked glycosylation, in Kidney Tubules, Epithelial Cells, Cell Line (PMID 37442287)
- [bafilomycin A1 co-treated with Swainsonine] results in increased protein lipidation, in Kidney Tubules, Epithelial Cells (PMID 33186601)
- [Sirolimus co-treated with Swainsonine] results in increased protein lipidation, in Kidney Tubules, Epithelial Cells (PMID 33186601)
- [Swainsonine co-treated with aloxistatin] results in increased protein lipidation, in Kidney Tubules, Epithelial Cells (PMID 33186601)
- Swainsonine results in increased protein lipidation, in Kidney Tubules, Epithelial Cells (PMID 33186601)
